iIT341: Glutamate Metabolism
Organism: Helicobacter pylori 26695
3 reactions and 2 genes.

- L-Glutamine + H2O => L-Glutamate + Ammonium in the cytosol. Glutaminase (EC 6.3.5.2, 4.3.3.6, 6.3.5.5, 1.4.7.1, 6.3.5.4, 3.5.1.2, 6.3.4.2, 1.4.1.13, 3.5.1.38), no gene assigned. Rhea 15892, 15889; KEGG R00256; MetaNetX MNXR100030.
- L-Glutamate + H+ => 4-Aminobutanoate + CO2 in the cytosol. Glutamate Decarboxylase (EC 4.1.1.15), encoded by HP0422. Rhea 17787, 17785; KEGG R00261; MetaNetX MNXR95942.
- L-Glutamate + H2O + NADP+ <=> 2-Oxoglutarate + H+ + NADPH + Ammonium in the cytosol. Glutamate dehydrogenase (NADP) (EC 1.4.1.13, 1.4.1.3, 1.4.1.4), encoded by HP0380. Rhea 11613, 11614; KEGG R00248; MetaNetX MNXR100086.

Genes: HP0422, HP0380